Pathway figure: JNK signaling pathway
Paper: JNK REGULATION OF HEPATIC MANIFESTATIONS OF THE METABOLIC SYNDROME. Mark J. Czaja. Trends Endocrinol Metab. ;21(12):707-713. PMC2991513, F1
Text mining of the figure suggests these Homo sapiens genes: MAP2K4, MAP2K7, MAPK12, MAPK11, MAP3K2, JUNB, MAP2K6, MAPK13, JUN, MAPK8, FOS, FOSB, JUND, MAP2K5, MAPK14, MAPK1, FOSL2, MAPK10, FOSL1, MAPK9, MAP2K3, TRAF2, TNF, MAPK3, TNFRSF1A

Caption: JNK signaling pathway. A number of stimuli activate the JNK signaling cascade including TNF, free fatty acids (FFA) and extra- or intracellular reactive oxygen species (ROS). Upstream events are poorly defined but result in the activation of one or more MAPK kinase kinases (MAPKKK), several of which are indicated. MAPKKKs activate the JNK MAPK kinases (MAPKK), MKK4 and MKK7, which phosphorylate and activate JNK. The level or duration of JNK activation is negatively regulated by phosphatase action, and ROS may stimulate JNK activation through the inhibition of phosphatase activity. Activated JNK1 and JNK2 isoforms phosphorylate the AP-1 subunit c-Jun, increasing its transcriptional activity. As a heterodimer with another subunit such as c-Fos, c-Jun binds to AP-1 promoter regions, increasing gene expression. Alternatively, JNK may also alter protein levels through the phosphorylation and activation of ubiquitin E3 ligase that promotes protein degradation. Black lines indicate stimulatory pathways and red lines indicate inhibitory pathways. ASK1, apoptosis signal-stimulating kinase 1; MLK, mixed-lineage protein kinases; TAK-1, TGF-β-activated kinase 1, TNFR1, TNF receptor 1, TRAF2, TNF receptor associated protein 2.
